Reaction: Adenosine-5'-phospho-N-methylimidazolide + H2O = 2 H(+) + 1-methyl-1H-imidazole + AMP
Mass and charge balanced.

The same reaction in each source database:
- SABIO-RK: H2O + Adenosine-5'-phospho-N-methylimidazolide = AMP + N-Methylimidazole

Names: bis(5'-adenosyl)-triphosphatase
EC numbers: 3.6.1.29 (bis(5'-adenosyl)-triphosphatase)
Source identifiers: SABIO-RK 6604
MetaNetX MNXR132810
